Curated chemical-gene interactions, Comparative Toxicogenomics Database
Organism: Rattus norvegicus

The compound results in increased activity of protein:
- Adrb3 (PMID 8569714)

The compound results in decreased expression of mRNA:
- Lep (PMID 9718277)

The compound results in increased expression of mRNA:
- Ucp1 (PMID 9718277)

Interactions in context:
- 3-(2-ethylphenoxy)-1-(1,2,3,4-tetrahydronaphth-1-ylamino)-2-propanol oxalate inhibits the reaction [the compound results in increased activity of ADRB3 protein] (PMID 8569714)
- the compound binds to and results in increased activity of ADRB3 protein (PMID 12208771, 18651730, 9718277)
- 3-(2-ethylphenoxy)-1-(1,2,3,4-tetrahydronaphth-1-ylamino)-2-propanol oxalate inhibits the reaction [the compound results in decreased expression of LEP mRNA] (PMID 9718277)
- 3-(2-ethylphenoxy)-1-(1,2,3,4-tetrahydronaphth-1-ylamino)-2-propanol oxalate inhibits the reaction [the compound results in increased expression of UCP1 mRNA] (PMID 9718277)

Compound: amibegron (MeSH C076252)
